Pathway: UDP-alpha-D-glucuronate biosynthesis
Organism: Rickettsia conorii (strain ATCC VR-613 / Malish 7)

Class: Nucleotide-sugar biosynthesis

Sub-pathway: UDP-alpha-D-glucuronate from UDP-alpha-D-glucose
Step 1 of 1: UDP-glucose 6-dehydrogenase, gene udg (RC1212), UniProt Q92GB1, EC 1.1.1.22
  UDP-alpha-D-glucose + 2 NAD(+) + H2O = UDP-alpha-D-glucuronate + 2 NADH + 3 H(+) [RHEA:23596]
